HNRNPC (Homo sapiens): relations recorded in Comparative Toxicogenomics Database
Pathway Commons computed the links between genes from records about chemicals. Many just mean that two genes share a chemical or a treatment in the cited papers.

HNRNPC has its expression controlled by ESR1 [PMID 20884965]; ESR2 [PMID 20884965]; NOG [PMID 27188386].
HNRNPC has its state changed by ABCB1 [PMID 25728017, 28903495]; ALAD [PMID 16341691, 19515364, 20510440, 28903495, 30025905, 30081045]; ALDH2 [PMID 28212632, 28903495]; AQP7 [PMID 11972053, 32406909]; AQP9 [PMID 11972053, 19341753, 32406909]; AS3MT [PMID 28537708, 32406909]; BACH1 [PMID 28903495, 36096218]; CTSL [PMID 23968587, 32406909]; GCLM [PMID 25728017, 28903495]; GSTO1 [PMID 16930657, 32406909]; GSTT1 [PMID 25728017, 28903495]; HECTD4 [PMID 28212632, 28903495]; MT2A [PMID 22005883, 28903495]; MYL2 [PMID 28212632, 28903495]; OGA; PNP [PMID 12928150, 19248796, 32406909]; SLC11A2 [PMID 25483413, 28903495]; SLC4A7 [PMID 17687451, 28903495]; SLCO1B1 [PMID 16479312, 32406909]; STIM1 [PMID 24953315, 28903495]; TRPC1 [PMID 24953315, 28903495]; VDR [PMID 19515364, 20692022, 23433214, 28903495].
HNRNPC is affected by 1-chloro-2,4-dinitrobenzene; 17beta-hydroxy-17-methylestra-4,9,11-trien-3-one [PMID 17152098]; 2,3,7,8-tetrachlorodibenzodioxine [PMID 21570461, 22574217]; 2-methylcholine [PMID 21179406]; 3',5'-cyclic UMP; 4,4'-sulfonyldiphenol [PMID 34186270]; 4-phenylbutyric acid [PMID 14583596]; 5-fluorouracil [PMID 15585135, 16803524]; Arsenic [PMID 35363433]; Bisphenol B [PMID 34186270]; CD437 [PMID 12958071]; Copper [PMID 20971185]; Cuprizon [PMID 34122009]; FR900359 [PMID 37730182]; N(alpha)-methyl-L-tryptophan [PMID 31054353]; Resveratrol [PMID 23557933]; Yessotoxin [PMID 30679557]; acrolein [PMID 32699268, 32845096]; all-trans-retinoic acid [PMID 21934132]; alpha-pinene [PMID 32699268]; arsenite(3-) [PMID 32406909]; benzo[a]pyrene [PMID 20097212, 21632981, 21964900, 27901495]; bisphenol A [PMID 29275510, 31601247, 33221593, 33670352, 34186270, 34947998]; bisphenol F [PMID 34186270]; caffeine [PMID 35688186].
HNRNPC is affected by cisplatin [PMID 20540955]; cobalt dichloride [PMID 19376846]; coumarin [PMID 35688186]; crocidolite asbestos [PMID 29523930]; cyclosporin A [PMID 25562108]; dorsomorphin [PMID 27188386]; doxorubicin [PMID 29385562, 29803840]; enzyme inhibitor [PMID 23301498]; ethyl methanesulfonate [PMID 23649840]; folic acid [PMID 27293554]; formaldehyde [PMID 23649840]; fulvestrant [PMID 31601247]; genistein [PMID 20884965]; haloperidol [PMID 34122009]; hydrogen peroxide [PMID 21179406]; ivermectin [PMID 32959892]; lead(0) [PMID 28903495]; methotrexate [PMID 24449571, 24736981]; methyl methanesulfonate [PMID 23649840]; methylmercury chloride [PMID 28001369]; methylparaben [PMID 31745603]; ozone [PMID 32699268, 32845096]; paracetamol [PMID 22230336]; paraoxon [PMID 20931991]; perfluorooctane-1-sulfonic acid [PMID 24301089].
HNRNPC is affected by ribonucleotide; sulforaphane [PMID 31838189]; temozolomide [PMID 31758290]; testosterone enanthate [PMID 17440010]; tetracaine [PMID 34822839]; torkinib [PMID 30679557]; trichostatin A [PMID 24935251, 26272509, 27188386]; uranium atom [PMID 15672453]; valproic acid [PMID 23179753, 24383497, 24935251, 25979313, 26272509, 27188386]; volatile organic compound [PMID 32699268].
HNRNPC is in a complex with G3BP1.